2-amino-3-(5-tert-butyl-3-(phosphonomethoxy)-4-isoxazolyl)propionic acid
organism not stated, Comparative Toxicogenomics Database, MeSH C111046

2-amino-3-(5-tert-butyl-3-(phosphonomethoxy)-4-isoxazolyl)propionic acid binds to protein:
- GRIA2 (PMID 21923187)
